Text mining of the figure suggests these Homo sapiens genes: CFTR, VASP, MTOR, RHEB, PGC, CTNNB1, TSC2, MYC, RBL2, BAD, MDM2
Text mining of the figure suggests these Mus musculus genes: Cftr, Vasp, Mtor, Rheb, Pgc, Ctnnb1, Tsc2, Myc, Rbl2, Fasl, Bad, Mdm2

Caption: Reproduced with permission from []. Activation of GCC by its ligands coordinates a complex system of intracellular signaling composed of dynamically regulated proteins that control discreet biological processes maintaining intestinal epithelial cell and crypt-villus homeostasis, the corruption of which contributes to the initiation and promotion of cancer. GCC, through cGMP, activates cGMP (PKG)- and cAMP (PKA)-dependent protein kinases; phosphodiesterases (PDE), which control cGMP concentration, spatially and temporally shaping GCC signaling; and cyclic nucleotide-gated channels (CNGs), which regulate calcium signaling through calcium-sensing receptors (CaRs). PKG is the canonical intracellular effector for guanylyl cyclases, and in intestinal cells induces phosphorylation of (1) the cystic fibrosis transmembrane conductance regulator (CFTR), mediating fluid secretion; (2) vasodilator-stimulated phosphoprotein (VASP), constraining actin polymerization dynamics, migration, and adhesion; and (3) β-catenin, resulting in its proteosomal degradation, restricting proliferation and promoting terminal differentiation. In turn, CNGs and CaRs form the extracellular calcium-dependent limb of the GCC signalome, cooperatively promoting differentiation and restricting proliferation of intestinal epithelial cells. GCC also inhibits the secretion of matrix metalloproteinase-9 (MMP-9) and transforming growth factor-β (TGF-β), key regulators of epithelial and mesenchymal remodeling and enterocyte survival and maturation. Specifically, TGF-β promotes tumor cell survival and proliferation through an oncogenic switch, recruiting stress-activated protein kinase p38 and phosphorylated c-Jun-N-terminal kinase (pJNK). Further, GCC and cGMP control genomic integrity and cellular metabolism, in part, by activating peroxisome proliferator-activated receptor γ, coactivator 1α (PGC1α), either directly or by inhibiting the Akt pathway. Akt regulates cell survival, cell cycle progression, glycolysis, the number and function of mitochondria, and the DNA damage response pathway by targeting intracellular effector proteins, including the forkhead (FOXO) family of transcription factors, glycogen synthase kinase 3 (GSK3), tuberous sclerosis complex 1 (TSC1) and tuberous sclerosis complex 2 (TSC2), and the mammalian target of rapamycin (mTOR). Akt-dependent functional complexes regulating proliferation and cell survival include (1) Myc, cyclin D1, and phosphorylated retinoblastoma protein (pRB), which promote G1-S cell cycle transition; (2) p27kip1 and retinoblastoma-like 2 (RBL2), which induce cell cycle arrest; (3) Fas-ligand (FasL) and BCL2-like 11 (Bim), mediators of cell death; (4) BCL2-antagonist of cell death (BAD), which inhibits the B-cell lymphoma-like protein 1 (BCL-XL) and induces apoptosis; and (5) the mouse double-minute 2 (MDM2), which prevents cell arrest and apoptosis by promoting proteasome-dependent p53 degradation. The hypoxia-inducible factor (HIF) promotes glycolysis and inhibits respiration; reactive oxygen species (ROS) induce genomic instability and HIF stability and function; phosphoenolpyruvate carboxykinase (PEPCK) and glucose-6-phosphatase (G6Pase) are key enzymes mediating gluconeogenesis; glycogen synthase promotes HIF degradation and glycogen synthesis; and Rheb (Ras homolog enriched in brain) is a small G protein inhibited by the TSC1/TSC2 complex that promotes mTOR-mediated functions, including proliferation and metabolism. Lines and arrows, indicating functional relations between molecules, are a schematic representation of key interactions mediating biological processes in intestinal epithelial cells, and they do not exhaustively portray the complexity of signaling interconnections mediated by each molecule of the GCC signalome.
Paper: Guanylyl cyclase C in colorectal cancer: susceptibility gene and potential therapeutic target. Jieru E Lin, et al. Future Oncol. ;5(4):509-522. PMC2749695, F5
Pathway figure: Guanylyl cyclase C in colorectal cancer: susceptibility gene and potential therapeutic target
